Thermodynamics of the reactions of aldehyde reductase (EC 1.1.1.21), NIST TECRDB

xylitol(aq) + NADP(aq) = D-xylose(aq) + NADPH(aq)
  Ditzelm|ller G.; Kubicek C.P.; Wvhrer W.; Rvhr M.; Can. J. Microbiol.; 30 1330 (1984). Method: spectrophotometry. Buffer: glycylglycine (0.025 mol dm-3).
  - K' 0.0032, T 298.15 K, pH 7.5, rating C
xylitol(aq) + NADP(aq) = D-xylose(aq) + NADPH(aq)
  Scher B.M.; Horecker B.L.; Arch. Biochem. Biophys.; 116 117 (1966). Method: spectrophotometry. Buffer: triethanolamine (0.1 mol dm-3) + HCl.
  - K' 0.021, T 298.15 K, pH 7.8, rating B